Organism: Caldanaerobacter subterraneus subsp. tengcongensis (strain DSM 15242 / JCM 11007 / NBRC 100824 / MB4) (Thermoanaerobacter tengcongensis)

Member: Pyridoxal 5'-phosphate synthase subunit PdxS, gene pdxS (TTE0823), UniProt Q8RBJ3, EC 4.3.3.6
  aldehydo-D-ribose 5-phosphate + D-glyceraldehyde 3-phosphate + L-glutamine = pyridoxal 5'-phosphate + L-glutamate + phosphate + 3 H2O + H(+) [RHEA:31507]
  Evidence for the pathway: by sequence model
Member: Pyridoxal 5'-phosphate synthase subunit PdxT, gene pdxT (TTE0822), UniProt Q8RBJ4, EC 4.3.3.6, 3.5.1.2
  aldehydo-D-ribose 5-phosphate + D-glyceraldehyde 3-phosphate + L-glutamine = pyridoxal 5'-phosphate + L-glutamate + phosphate + 3 H2O + H(+) [RHEA:31507]
  L-glutamine + H2O = L-glutamate + NH4(+) [RHEA:15889]
  Function: Catalyzes the hydrolysis of glutamine to glutamate and ammonia as part of the biosynthesis of pyridoxal 5'-phosphate. The resulting ammonia molecule is channeled to the active site of PdxS.
  Evidence for the pathway: by sequence model

Pathway: pyridoxal 5'-phosphate biosynthesis (cofactor biosynthesis) in Caldanaerobacter subterraneus subsp. tengcongensis (strain DSM 15242 / JCM 11007 / NBRC 100824 / MB4) (Thermoanaerobacter tengcongensis).
